MNXR162867: Triacylglycerol acylhydrolase (18:1(9Z)/16:1(9Z)/16:1(9Z))

Reaction: Triacylglycerol (18:1(9Z)/16:1(9Z)/16:1(9Z)) (MNXM1094216) + H2O (WATER) = (9Z)-hexadecenoate (MNXM1107900) + 1,2-Diacyl-sn-glycerol (1-(9Z)-octadecenoyl,2-(9Z)-hexadecenoyl, 18:1(9Z)/16:1(9Z)) (MNXM147343)
Not balanced or not checked.
Compounds:
- Triacylglycerol (18:1(9Z)/16:1(9Z)/16:1(9Z)) (MNXM1094216; biggM:tag1819Z1619Z1619Z)
- H2O (WATER; mnx:WATER), H2O, charge 0, SMILES [H]O[H]
- (9Z)-hexadecenoate (MNXM1107900; chebi:32372), C16H29O2, charge -1, SMILES CCCCCC/C=C\CCCCCCCC(=O)[O-]
- 1,2-Diacyl-sn-glycerol (1-(9Z)-octadecenoyl,2-(9Z)-hexadecenoyl, 18:1(9Z)/16:1(9Z)) (MNXM147343; biggM:12dgr1819Z1619Z)

The same reaction in each source database:
- BiGG TAGAH_OLE_HDE_HDE_c (Triacylglycerol acylhydrolase (18:1(9Z)/16:1(9Z)/16:1(9Z))): H+ + Hexadecenoate (n-C16:1) + 1,2-Diacyl-sn-glycerol (1-(9Z)-octadecenoyl,2-(9Z)-hexadecenoyl, 18:1(9Z)/16:1(9Z)) = H2O H2O + Triacylglycerol (18:1(9Z)/16:1(9Z)/16:1(9Z))
